Regulator: ponatinib
Type: chemical
Organism: Homo sapiens
Identifier: CHEBI:78543

Targets:
ponatinib (chemical) down-regulates ABL1 by chemical inhibition. Other
ponatinib (chemical) down-regulates the activity of BCR-ABL (fusion protein) by chemical inhibition. PMID 23409026
ponatinib (chemical) down-regulates the activity of FGFR1 by chemical inhibition. PMID 23468082, PMID 23563700
ponatinib (chemical) down-regulates the activity of FGFR2 by chemical inhibition. PMID 23468082
ponatinib (chemical) down-regulates the activity of FGFR3 by chemical inhibition. PMID 23468082
ponatinib (chemical) down-regulates the activity of FGFR4 by chemical inhibition. PMID 23468082
ponatinib (chemical) down-regulates the activity of FLT3 by chemical inhibition. PMID 23430109
ponatinib (chemical) down-regulates the activity of KDR by chemical inhibition. PMID 23430109
ponatinib (chemical) down-regulates the activity of KIT by chemical inhibition. PMID 23539538
ponatinib (chemical) down-regulates the activity of LYN by chemical inhibition. PMID 23539538
ponatinib (chemical) down-regulates the activity of PDGFRA by chemical inhibition. PMID 23430109
ponatinib (chemical) down-regulates the activity of RET by chemical inhibition. PMID 23526464
ponatinib (chemical) down-regulates the activity of RIPK1 by chemical inhibition. PMID 25801024
ponatinib (chemical) down-regulates the activity of RIPK3 by chemical inhibition. PMID 25801024
ponatinib (chemical) down-regulates SRC by chemical inhibition. Other
ponatinib (chemical) down-regulates the activity of STAT5A by chemical inhibition. PMID 23539538